CG31091, CG31091 gene product from transcript CG31091-RC (Drosophila melanogaster)

Lipid-related gene in the LIPID MAPS Proteome Database (LMP009024). Gene ID 318591. UniProt Q8IMS3.

Synonyms: ['CG5990', 'Dmel\CG31091']
Map Location: 96F7-96F7
Similarity: Belongs to the AB hydrolase superfamily. Lipase family.
GO function: hydrolase activity, acting on ester bonds (IEA)
GO process: lipid catabolic process (IEA)
Domains: Alpha/Beta hydrolase fold; Alpha/beta hydrolase fold-1; Lipase, eukaryotic; Partial AB-hydrolase lipase domain